# ammonia monooxygenase subunit A
KEGG ortholog K28504
Symbol: amoA
EC: 1.14.99.39

[Reactions catalysed]
* Ammonia + Oxygen + Ubiquinol <=> Hydroxylamine + H2O + Ubiquinone (R00148)

[Pathways]
* Nitrogen metabolism (map00910)
* Metabolic pathways (map01100)
* Microbial metabolism in diverse environments (map01120)
* Nitrogen cycle (map01310)

[Modules]
* Nitrification, ammonia => nitrite (M00528)
* Complete nitrification, comammox, ammonia => nitrite => nitrate (M00804)
* Nitrogen cycle (M01069)
